One subsystem of iEcolC_1368, a genome-scale metabolic model of Escherichia coli ATCC 8739: 14 reactions and 21 genes.

1. Fumarate reductase, EC 1.3.99.1
   2-Demethylmenaquinol 8 + Fumarate → 2-Demethylmenaquinone 8 + Succinate  (cytosol)
   Genes: EcolC_3859 and EcolC_3858 and EcolC_3857 and EcolC_3856

2. Succinyl-CoA synthetase (ADP-forming), EC 6.2.1.5
   ATP + CoA + Succinate ⇌ ADP + Phosphate + Succinyl-CoA  (cytosol)
   Genes: EcolC_2928 and EcolC_2927

3. Fumarase, EC 4.2.1.2
   Fumarate + H2O ⇌ L-Malate  (cytosol)
   Genes: EcolC_2018 or EcolC_2019

4. Malate dehydrogenase, EC 1.1.1.37, 1.1.1.299
   L-Malate + NAD+ ⇌ H+ + NADH + Oxaloacetate  (cytosol)
   Genes: EcolC_0470

5. Citrate synthase, EC 2.3.3.16, 2.3.3.1, 2.3.3.3
   Acetyl-CoA + H2O + Oxaloacetate → Citrate + CoA + H+  (cytosol)
   Genes: EcolC_2935

6. Aconitase (half-reaction A, Citrate hydro-lyase), EC 4.2.1.3
   Citrate ⇌ Cis-Aconitate + H2O  (cytosol)
   Genes: EcolC_3541 or EcolC_2350

7. Aconitase (half-reaction B, Isocitrate hydro-lyase), EC 4.2.1.3
   Cis-Aconitate + H2O ⇌ Isocitrate  (cytosol)
   Genes: EcolC_3541 or EcolC_2350

8. Isocitrate dehydrogenase (NADP), EC 1.1.1.42
   Isocitrate + NADP+ ⇌ 2-Oxoglutarate + CO2 + NADPH  (cytosol)
   Genes: EcolC_2467

9. 2-Oxogluterate dehydrogenase, EC 1.2.1.52, 2.3.1.61, 1.8.1.4, 1.2.4.2
   2-Oxoglutarate + CoA + NAD+ → CO2 + NADH + Succinyl-CoA  (cytosol)
   Genes: EcolC_3543 and EcolC_2930 and EcolC_2929

10. Citrate lyase, EC 4.1.3.6
   Citrate → Acetate + Oxaloacetate  (cytosol)
   Genes: (EcolC_3029 and EcolC_3028 and EcolC_3027) and EcolC_3030

11. Malate oxidase, EC 1.1.5.4
   L-Malate + O2 ⇌ Hydrogen peroxide + Oxaloacetate  (cytosol)

12. Malate dehydrogenase (ubiquinone 8 as acceptor)
   L-Malate + Ubiquinone-8 → Oxaloacetate + Ubiquinol-8  (cytosol)
   Genes: EcolC_1440

13. Malate dehydrogenase (menaquinone 8 as acceptor)
   L-Malate + Menaquinone 8 → Menaquinol 8 + Oxaloacetate  (cytosol)
   Genes: EcolC_1440

14. Fumarate reductase
   Fumarate + Menaquinol 8 → Menaquinone 8 + Succinate  (cytosol)
   Genes: EcolC_3859 and EcolC_3858 and EcolC_3857 and EcolC_3856

Genes: EcolC_3541, EcolC_2350, EcolC_3543, EcolC_2930, EcolC_2929, EcolC_3029, EcolC_3028, EcolC_3027, EcolC_3030, EcolC_2935, EcolC_3859, EcolC_3858, EcolC_3857, EcolC_3856, EcolC_2018, EcolC_2019, EcolC_2467, EcolC_0470, EcolC_1440, EcolC_2928, EcolC_2927

Subsystem: Citric Acid Cycle